ZNF174 (zinc finger protein 174)
Homo sapiens, CollecTRI

Content: signed transcription factor to target gene interactions collected from curated and text-mined resources

Repressed targets (1):
- TGFB1 (transforming growth factor beta 1): ExTRI, NTNU curated; PMID 7673192

Targets with no sign in the literature, counted as activated by default (1):
- PDGFB (platelet derived growth factor subunit B): ExTRI; PMID 7673192
